# 2-Hydroxy-4-hydroxymethylbenzalpyruvate
KEGG compound C14107

[Properties]
Formula: C11H10O5
Exact mass: 222.0528
Mol weight: 222.1941

[Reactions]
2-Hydroxy-7-hydroxymethylchromene-2-carboxylate <=> 2-Hydroxy-4-hydroxymethylbenzalpyruvate (R06933, EC 5.3.99.-)
2-Hydroxy-4-hydroxymethylbenzalpyruvate + H2O <=> 4-Hydroxymethylsalicylaldehyde + Pyruvate (R06934, EC 4.2.1.-)

[Pathways]
Naphthalene degradation (map00626)
Microbial metabolism in diverse environments (map01120)

[Cross-references]
PubChem: 854343
ChEBI: 34282
NIKKAJI: J2.787.879B
